Ror1 (MGI:MGI:1347520)
GO-CAM causal activity model. Organism: Mus musculus.

Annotated activities:
- Ror1 has transmembrane receptor protein tyrosine kinase activity [PMID 10231392]
Other statements:
- Ror1 (located in plasma membrane) [PMID 10231392]
- Ror1 (part of signaling receptor complex) [PMID 23382219]